succinylglutamate desuccinylase (Succinylglutamate desuccinylase, astE, UniProt B7UY33)

Organism: Pseudomonas aeruginosa LESB58
EC: 3.5.1.96

Reactions catalysed:
 N2-succinylglutamate + Water => L-Glutamic acid + Succinic acid

Function:
Transforms N(2)-succinylglutamate into succinate and glutamate.